Pathway: AMP biosynthesis via de novo pathway
Organism: Paracoccidioides brasiliensis (strain Pb03)

Class: Purine metabolism

Sub-pathway: AMP from IMP
Step 1 of 2: Adenylosuccinate synthetase, gene PABG_02407, UniProt C0S3Z3, EC 6.3.4.4
  IMP + L-aspartate + GTP = N(6)-(1,2-dicarboxyethyl)-AMP + GDP + phosphate + 2 H(+) [RHEA:15753]
  Cofactors: Mg(2+)
  Location: Cytoplasm
  Function: Plays an important role in the de novo pathway and in the salvage pathway of purine nucleotide biosynthesis. Catalyzes the first committed step in the biosynthesis of AMP from IMP (By similarity).
  Evidence for the pathway: by sequence model
